tryptophan utilization II (part 2 of 2)

Organism: Homo sapiens
Source: HumanCyc 17.1

Reactions in order (part 2 of 2):
21. serotonin + H2O + oxygen => ammonia + H+ + 5-hydroxyindole acetaldehyde + hydrogen peroxide (EC 1.4.3.4; RXN-10778)
   enzyme: serotonin deaminase, encoded by MAOA; evidence: experimental, PMID 11812236. Note: Eukaryotic mitochondrial monoamine oxidase (MAO) catalyze the oxidative deamination of primary and secondary aromatic amines to imines, with concomitant reduction of oxygen to hydrogen peroxide [PMID 15111100]. It is an outer membrane mitochondrial enzyme comprising of two isoforms, amine oxidase A and monoamine oxidase B, encoded by two different genes located on the X chromosome locus p11.2-11.4 [PMID 2744764]. The two genes comprise of 15 exons with similar exon-intron organization and share about 70% sequence identity at the amino acid level [PMID 2023912][PMID 3387449][PMID 4291912]. Dopamine, tyramine, and tryptamine are common substrates. MAO is a flavo-protein with FAD as a cofactor [PMID 7626622]. While monoamine oxidase A (MAO A) catalyzes the oxidative deamination of biogenic and xenobiotic amines, it preferentially oxidizes biogenic amines such as (R)-noradrenaline, (R)-adrenaline and serotonin. It is irreversibly inactivated by clorgyline an acetylenic inhibitor [PMID 2023912]. Besides the CNS, the enzyme is expressed in heart, liver, stomach, duodenum, blood vessels and kidney. The recombinant enzyme from human liver has been expressed at high level and purified from Komagataella pastoris. The apparent molecular mass was determined by electrospray mass spectrometry [PMID 11812236]. It has also been expressed in Saccharomyces cerevisiae [PMID 2125217]. The crystal structure of the human enzyme was determined and found to be unique in its crystallization and hydrodynamic behavior in solution as a monomer [PMID 16129825]. The cofactor (prosthetic group) FAD is covalently attached [PMID 2125217], reviewed in [PMID 14697876]. Gastrointestinal MAO A metabolizes dietary amines like tyramine present in cheese and wine and prevents from entering the body. The use of some types of anti-depressants which inhibit MAO A give rise to the "cheese reaction", whereby unmetabolized tyramine enters the circulation and induces a significant release of noradrenaline from peripheral adrenergic neurons causing massive hypertension [PMID 16402116]. MAO A promoter-region polymorphism confers a higher risk for ADHD [PMID 12140786]. A point mutation in the eighth exon of the MAOA structural gene, changes a glutamine to a termination codon resulting in complete MAOA deficiency characterized by borderline mental retardation and abnormal behavior, called Brunner syndrome [PMID 8211186].
   enzyme: serotonin oxidase, encoded by MAOA; cofactors: FAD; evidence: experimental, PMID 11812236. Note: Eukaryotic mitochondrial monoamine oxidase (MAO) catalyze the oxidative deamination of primary and secondary aromatic amines to imines, with concomitant reduction of oxygen to hydrogen peroxide [PMID 15111100]. It is an outer membrane mitochondrial enzyme comprising of two isoforms, amine oxidase A and monoamine oxidase B, encoded by two different genes located on the X chromosome locus p11.2-11.4 [PMID 2744764]. The two genes comprise of 15 exons with similar exon-intron organization and share about 70% sequence identity at the amino acid level [PMID 2023912][PMID 3387449][PMID 4291912]. Dopamine, tyramine, and tryptamine are common substrates. MAO is a flavo-protein with FAD as a cofactor [PMID 7626622]. While monoamine oxidase A (MAO A) catalyzes the oxidative deamination of biogenic and xenobiotic amines, it preferentially oxidizes biogenic amines such as (R)-noradrenaline, (R)-adrenaline and serotonin. It is irreversibly inactivated by clorgyline an acetylenic inhibitor [PMID 2023912]. Besides the CNS, the enzyme is expressed in heart, liver, stomach, duodenum, blood vessels and kidney. The recombinant enzyme from human liver has been expressed at high level and purified from Komagataella pastoris. The apparent molecular mass was determined by electrospray mass spectrometry [PMID 11812236]. It has also been expressed in Saccharomyces cerevisiae [PMID 2125217]. The crystal structure of the human enzyme was determined and found to be unique in its crystallization and hydrodynamic behavior in solution as a monomer [PMID 16129825]. The cofactor (prosthetic group) FAD is covalently attached [PMID 2125217], reviewed in [PMID 14697876]. Gastrointestinal MAO A metabolizes dietary amines like tyramine present in cheese and wine and prevents from entering the body. The use of some types of anti-depressants which inhibit MAO A give rise to the "cheese reaction", whereby unmetabolized tyramine enters the circulation and induces a significant release of noradrenaline from peripheral adrenergic neurons causing massive hypertension [PMID 16402116]. MAO A promoter-region polymorphism confers a higher risk for ADHD [PMID 12140786]. A point mutation in the eighth exon of the MAOA structural gene, changes a glutamine to a termination codon resulting in complete MAOA deficiency characterized by borderline mental retardation and abnormal behavior, called Brunner syndrome [PMID 8211186].
22. H+ + 5-hydroxyindole acetaldehyde + NADH => 5-hydroxytryptophol + NAD+ (EC 1.1.1.1; RXN-10781)
   enzyme: alcohol dehydrogenase, encoded by ADH6
   enzyme: 5-hydroxyindole acetaldehyde reductase, encoded by ADH1B; evidence: experimental, PMID 10336614. Note: Multiple forms and gene loci for human alcohol dehydrogenase (ADH) have been identified and characterized [PMID 11398342, 7957198]. The family of alcohol dehydrogenases consists of up to 20 distinct isoenzymes. Members of this family metabolize a wide variety of substrates including ethanol, retinol, other aliphatic alcohols, hydroxysteroids, and lipid peroxidation products [PMID 8239669]. Alcohol dehydrogenase 2 (alcohol:NAD+ oxidoreductase) exhibits high activity for ethanol oxidation and plays a major role in oxidative ethanol degradation [PMID 8248232]. Four major classes of ADHs have been identified in humans and differentiated on the basis of physical properties, structure, and tissue distribution [PMID 3066190, 12818203]. Class I ADHs are widespread but show significant activity variability across different tissues. Conversely, class II ADHs have limited tissue distribution whilst class III ADHs are abundant but show little variability of activity [PMID 8032161]. Under normal physiological conditions, class I alcohol dehydrogenases (alcohol dehydrogenase 2) mediate the majority of hepatic ethanol oxidation [PMID 8248232]. The distribution of isoenzymes varies by tissue such that the relative activities of the different ADH classes vary from tissue to tissue [PMID 8239669, 1616124, 12870777]. For example, in pancreas class III isoenzyme exhibited the highest activity of all ADH isoenzymes tested and it was about 7 times higher than the activity of class I but the activities of II and IV were low [PMID 12870777]. Furthermore, the relative activity of ADHs within a given tissue may vary by gender [PMID 12870777]. For example, ADH isoenzyme activities have been measured in the livers of male and female patients and total ADH and class I and II activities were found to be significantly higher in males than in females [PMID 12696080]. Alcohol dehydrogenases function as dimers which arise from association of eight distinct subunits (alpha, beta 1, beta 2, beta 3, gamma 1, gamma 2, pi and chi) into active dimeric molecules. Subunits hybridize within but not between classes [PMID 3569190]. There are three types of subunit in class I - alpha, beta and gamma [PMID 2347582]. All known isoenzymes (homodimeric and heterodimeric) have been isolated and purified to homogeneity [PMID 3569190]. Kinetic studies of the isoenzymes demonstrate marked differences in substrate and inhibitor specificities and catalytic activities [PMID 3619918, 8239669]. For example, the Km values for NAD+ and ethanol vary up to 1,000-fold across isoenzymes. Polymorphic variants, including a common functional variant of class I ADHs have also been identified [PMID 3066190, 2679216]. Variants show distinct kinetic properties [PMID 2398055]. A common variant results from a single nucleotide polymorphism [PMID 2547609]. The presence of variants may influence the risk and severity of alcoholism [PMID 12351924].
23. 5-hydroxytryptophol + UDP-α-D-glucuronate => 5-hydroxytryptophol glucuronide + UDP (EC 2.4.1.17; RXN-10784)
   enzyme: UDP-glucuronosyltransferase 2B11 precursor, microsomal, encoded by UGT2B11; located in membrane
   enzyme: UDP-glucuronosyltransferase (fragment), gene not recorded
24. 5-hydroxytryptophol + phosphoadenosine-5'-phosphosulfate => adenosine 3',5'-bisphosphate + H+ + 5-hydroxytryptophol sulfate (EC 2.8.2.1; RXN-10782)
   enzyme: Sulfotransferase 1A1, encoded by SULT1A1
   enzyme: 5-hydroxytryptophol sulfotransferase, encoded by SULT1A2; evidence: experimental, PMID 447677. Note: The mammalian sulfotransferases are homodimeric cytosolic enzymes which form the SULT gene superfamily. There are at least ten distinct human SULT forms, of which two are splice variants with the other forms encoded by separate genes [PMID 10720750]. They strongly differ in their tissue distribution and their substrate specificity [PMID 11154739]. Sulfotransferases detoxify and bioactivate a broad spectrum of substrates including hormones, neurotransmitters, drugs and xenobiotics. They utilize the sulfonate donor 3'-phosphoadenylyl-sulfate to sulfoconjugate a variety of molecules. The SULT1 family enzymes sulfoconjugate phenolic compounds, including the phenolic hydroxyl group of iodothyronines. Sulfoconjugation is believed to accelerate the degradation of iodothyronines and may affect their bioavailability in tissues. Polymorphisms in SULT1A2 have been associated with several types of cancer [PMID 12455060].
   follows step 22
25. H2O + 5-hydroxyindole acetaldehyde + NAD+ => 5-hydroxyindole acetate + 2 H+ + NADH (EC 1.2.1.3; RXN-10780)
   enzyme: 5-hydroxyindole acetaldehyde dehydrogenase, encoded by ALDH2; evidence: experimental, PMID 3526948. Note: Aldehyde dehydrogenases catalyze the pyridine nucleotide-dependent oxidation of aldehydes to acids [PMID 12616643]. Aldehyde dehydrogenase 2 (ALDH2) is a mitochondrial enzyme [PMID 3582651] that has relatively high affinity for acetaldehyde such that under physiological conditions it mediates essentially all hepatic acetaldehyde oxidation. The active enzyme is a homotetramer [PMID 12081471] and exhibits a relatively low Km for acetaldehyde (0.2 +/- 0.02 uM) [PMID 8155713]. By comparison, the liver cytosolic aldehyde dehydrogenase isoenzyme (ALDH-1) has a Km for acetaldehyde that is approximately three orders of magnitude greater [PMID 8155713]. ALDH2 is one of three distinct aldehyde dehydrogenase isolated from the human liver [PMID 3610592, 4065146]. Isoenzymes are differentiated based on electrophoretic mobility, kinetic properties, and subcellular localizations. The broader superfamily of human aldehyde dehydrogenases consists of at least 17 distinct enzymes differentiated on the basis of physical properties, tissue distribution, subcellular location, substrate specificity, and cofactor preference. The chromosomal locations and organization of all genes encoding members of this superfamily have been defined [PMID 12616643, 1306115]. A variant of the enzyme that results from a single nucleotide polymorphism (SNP) of the ALDH2 gene is found in approximately 50% of the Asian population [PMID 4015823]. The SNP is associated with phenotypic reduction of catalytic activity in both heterozygotes and homozygotes. This reduced activity is caused by a structural point mutation at amino acid position 487 resulting in substitution of Lys for Glu (E487K) [PMID 11398342]. Reduced ALDH2 activity results in higher acetaldehyde levels after alcohol intake and this is thought to contribute to the flushing and other vasomotor symptoms observed in some Asians after alcohol consumption [PMID 8903321]. The reduced catalytic activity of the variant enzyme results from an increased Km for NAD(+) and a decreased specific activity. Heterotetramers of human liver mitochondrial (class 2) aldehyde dehydrogenase have been expressed in Escherichia coli. Km for NAD of recombinant human enzyme increased more than 150-fold. Furthermore, heterotetrameric enzymes exhibited 16-18% of the activity of "wild type" enzyme whilst E487K homotetramers exhibited 8% of native enzyme activtiy, i.e., in heterotetramers composed of both subunit types, the variant subunit was dominant over the wild type [PMID 11009616, 8940116]. The structure of bovine mitochondrial aldehyde dehydrogenase 2 has been solved at 2.65A in its free form. The form complexed with NAD+ has also been solved (to 2.75A). The structure consists of three domains; a small three-stranded beta-sheet domain and two dinucleotide-binding domains. The beta sheet plays a role in subunit interactions [PMID 9195888, 12081471, 10631996]
   enzyme: 5-hydroxyindole acetaldehyde dehydrogenase, encoded by ALDH3A2; located in peroxisomal membrane. Note: Mutations in gene HS01061 encoding fatty aldehyde dehydrogenase are responsible for Sjogren-Larsson syndrome, a rare autosomal recessive neurocutaneous disorder characterized by mental retardation, spasticity and ichthyosis [PMID 10577908, 8528251, 7485163, 7894487]. This fatty aldehyde dehydrogenase was suggested to be involved in the α-oxidation of 3-methyl-branched fatty acids [PMID 9662422]. Later work identified this enzyme as being involved the breakdown of phytol. Fibroblasts derived from Sjogren Larsson syndrome patients were found to be defcient in the conversion of phytol to phytenate, suggesting the involvement of this enzyme in the conversion of phytol to phytenate via phytenal [PMID 15110319]. The gene encoding this enzyme is expressed in a variety of tissues, although the expression level in liver and skeletal muscle was higher than in other tissues [PMID 9070922]. Human cell lines expressing splice variants of the mouse enzyme were studied imunochemically. Variant FALDH-V was detected only in peroxisomal membranes. The remaining variants, including the predominant form FALDH-N, were detected in the endoplasmic reticulum. Metabolomics analysis showed that the FALDH-V variant is the key enzyme in the degradation of phytol and phytanate. However both variants were suggested to protect peroxisomes against oxidative stress [PMID 17510064]. See pathways phytol degradation, fatty acid α-oxidation II and fatty acid α-oxidation III.
   follows step 21
26. L-cysteine + 5-hydroxyindole acetaldehyde <=> H2O + 5-hydroxyindole thiazolidine carboxylate (RXN-10779)
   no enzyme is linked to this step in the database
   follows step 21
27. serotonin + phosphoadenosine-5'-phosphosulfate => adenosine 3',5'-bisphosphate + H+ + serotonin O-sulfate (EC 2.8.2.1; RXN-10777)
   enzyme: serotonin sulfotransferase, encoded by SULT1A3; evidence: experimental, PMID 17908235. Note: It has been shown that purified, recombinant SULT1A1, SULT1A3 and SULT1C#2 isoforms had differential sulfating activities toward serotonin, dopamine, L-dopa and their hydroxylated derivatives [PMID 17908235]. The mammalian sulfotransferases are homodimeric cytosolic enzymes which form the SULT gene superfamily. There are at least ten distinct human SULT forms, of which two are splice variants with the other forms encoded by separate genes [PMID 10720750]. They strongly differ in their tissue distribution and their substrate specificity [PMID 11154739]. Sulfotransferases detoxify and bioactivate a broad spectrum of substrates including hormones, neurotransmitters, drugs and xenobiotics. They utilize the sulfonate donor 3'-phosphoadenylyl-sulfate to sulfoconjugate a variety of molecules. The SULT1 family enzymes sulfoconjugate phenolic compounds, including the phenolic hydroxyl group of iodothyronines. Sulfoconjugation is believed to accelerate the degradation of iodothyronines and may affect their bioavailability in tissues. SULT1A3 prefers endogenous catecholamines as substrates and is highly expressed in the gastrointestinal tract (in [PMID 9855620]). The enzyme has been purified from human brain [PMID 3860259]. The molecular mass of the native dimeric enzyme was determined by a combination of dynamic light scattering, and sedimentation equilibrium experiments [PMID 10336855].The crystal structure of this enzyme has been reported [PMID 10543947, 16083857].
   follows step 20

Genes (29): TDO2, AFMID, KMO, KYNU, HAAO, ACMSD, ALDH8A1, DHTKD1, GCDH, HADHB, ACAT1, ACAT2, QPRT, NMNAT1, NMNAT3, NMNAT2, NADSYN1, TPH2, TPH1, DDC, MAOA, ADH6, ADH1B, UGT2B11, SULT1A1, SULT1A2, ALDH2, ALDH3A2, SULT1A3
